UMP biosynthesis via de novo pathway in Leuconostoc citreum (strain KM20)

Class: Pyrimidine metabolism

Sub-pathway: (S)-dihydroorotate from bicarbonate
Step 1 of 3: Carbamoyl phosphate synthase large chain, gene carB (LCK_00999), UniProt B1MZ74, EC 6.3.4.16, 6.3.5.5
  hydrogencarbonate + L-glutamine + 2 ATP + H2O = carbamoyl phosphate + L-glutamate + 2 ADP + phosphate + 2 H(+) [RHEA:18633]
  hydrogencarbonate + NH4(+) + 2 ATP = carbamoyl phosphate + 2 ADP + phosphate + 2 H(+) [RHEA:18029]
  Cofactors: Mg(2+), Mn(2+)
  Function: Large subunit of the glutamine-dependent carbamoyl phosphate synthetase (CPSase). CPSase catalyzes the formation of carbamoyl phosphate from the ammonia moiety of glutamine, carbonate, and phosphate donated by ATP, constituting the first step of 2 biosynthetic pathways, one leading to arginine and/or urea and the other to pyrimidine nucleotides. The large subunit (synthetase) binds the substrates ammonia (free or transferred from glutamine from the small subunit), hydrogencarbonate and ATP and carries out an ATP-coupled ligase reaction, activating hydrogencarbonate by forming carboxy phosphate which reacts with ammonia to form carbamoyl phosphate.
  Evidence for the pathway: by sequence model
Step 2 of 3: Aspartate carbamoyltransferase catalytic subunit, gene pyrB (LCK_01002), UniProt B1MZ77, EC 2.1.3.2
  carbamoyl phosphate + L-aspartate = N-carbamoyl-L-aspartate + phosphate + H(+) [RHEA:20013]
  Function: Catalyzes the condensation of carbamoyl phosphate and aspartate to form carbamoyl aspartate and inorganic phosphate, the committed step in the de novo pyrimidine nucleotide biosynthesis pathway.
  Evidence for the pathway: by sequence model
